Drug: Voxtalisib (USAN/INN)
KEGG drug D11727

Properties
- Formula: C13H14N6O
- Exact mass: 270.1229
- Mol weight: 270.29

Efficacy
- Antineoplastic, Phosphatidylinositol 3-kinase inhibitor, mTOR inhibitor
